Ethinyl Estradiol
Gobiocypris rarus, Comparative Toxicogenomics Database, MeSH D004997

Ethinyl Estradiol affects the expression of protein:
- CDH2, CLDN3D, CTNNB1, GJA1B, IL1B, MMP2, MMP9, SP1 (PMID 35193009)

Ethinyl Estradiol results in decreased expression of mRNA:
- CLDN3D, CTNNB1, OCLNB (PMID 35193009)
- CYP11A1, CYP17A1, STAR (PMID 22710023)
- CYP19A1A (PMID 20594974)
- ESR2A (PMID 21111493)

Ethinyl Estradiol results in increased expression of mRNA:
- CDH2, MAPK8A, MAPK8B (PMID 35193009)
- ESR1, VTG2 (PMID 21111493)
- CYP19A1B (PMID 20594974)
- FOXL2 (PMID 21850400)

Ethinyl Estradiol affects the expression of mRNA:
- GJA1B, MAPK1, MAPK14A, MAPK14B, MAPK3, TJP1A (PMID 35193009)
- ESR2B (PMID 21111493)

Ethinyl Estradiol results in increased expression of protein:
- CREB1, MMP1, RELA, TNF (PMID 35193009)

Ethinyl Estradiol results in decreased expression of protein:
- OCLNB, TJP1A (PMID 35193009)

Interactions in context:
- Ethinyl Estradiol affects the reaction [SP1 protein binds to GJA1B 5' UTR] (PMID 35193009)
- Ethinyl Estradiol affects the reaction [SP1 protein binds to OCLNB 5' UTR] (PMID 35193009)

Effects on cell and tissue processes:
- Ethinyl Estradiol results in increased negative regulation of establishment of Sertoli cell barrier, in Testis (PMID 35193009)
- Ethinyl Estradiol results in increased negative regulation of fertilization, in Ovum (PMID 35193009)
- Ethinyl Estradiol results in increased negative regulation of multicellular organism growth, in Body Regions (PMID 35193009)
- Ethinyl Estradiol results in increased negative regulation of organ growth, in Testis (PMID 35193009)
- Ethinyl Estradiol results in decreased spermatogenesis, in Testis (PMID 35193009)
